A biosynthetic gene cluster
Organism: Actinobacteria bacterium (NCBI taxon 1883427)
Biosynthetic class: PKS
Locus: KY978480.1, positions 1-11818
Annotation: completeness unknown, quality questionable.

Genes, in cluster order
abxR2 (AUO15556.1; 623 aa, + strand): transcriptional regulator, SARP family protein. predicted role: regulatory
abxR1 (AUO15557.1; 219 aa, - strand): TetR family transcriptional regulator. predicted role: regulatory
abxO (AUO15558.1; 227 aa, + strand): AbxO
abxR (AUO15559.1; 141 aa, + strand): AbxR. predicted role: biosynthetic, additional; domains MannoseP_isomer
abxP (AUO15560.1; 409 aa, + strand): beta-ketoacyl synthase alpha. predicted role: biosynthetic; domain order PKS_KS(Iterative-KS)
abxK (AUO15561.1; 420 aa, + strand): beta-ketoacyl synthase beta. predicted role: biosynthetic; domain order PKS_KS(Iterative-KS)
abxS (AUO15562.1; 88 aa, + strand): ACP. predicted role: biosynthetic, additional; domain order ACP
abxC (AUO15563.1; 163 aa, + strand): cyclase. predicted role: biosynthetic, additional; domain order Polyketide_cyc2
abxD (AUO15564.1; 113 aa, + strand): cyclase. predicted role: biosynthetic, additional
abxM (AUO15565.1; 348 aa, + strand): methyltransferase. predicted role: biosynthetic, additional
AUO15566.1 (492 aa, - strand): membrane protein
AUO15567.1 (348 aa, - strand): LacI-like transcription regulator. predicted role: regulatory

References: PMID 29227089

This cluster makes anthrabenzoxocinone (MIBiG BGC0001513).

Compounds
anthrabenzoxocinone: C27H24O7, 460.1522 Da; SMILES CC1=CC(=CC2=C1[C@@H]3C4=C(C[C@@](O3)(O2)C)C=C5C(=C4O)C(=O)C6=C(C=C(C=C6C5(C)C)O)O)O